Organism: Homo sapiens
Category: Metabolite Pathway / Signaling

Summary
PGD is the major prostanoid released from human mast cells upon immunological challenge. Prostaglandin D2 (PGD2) can trigger asthmatic responses by acting as a cell-derived mediator in mice. The PGD receptor activates G(s) proteins which lead to the activation of adenylyl cyclase which produces the secondary messenger cAMP. cAMP activates PKA (protein kinase A) which phosphorylates downstream effectors that lead to a specific cellular response.

Proteins
Gβ (GNB1, P62873); cAMP-dependent protein kinase catalytic subunit beta (PRKACB, P22694); Guanine nucleotide-binding protein G(T) subunit gamma-T1 (GNGT1, P63211); Guanine nucleotide-binding protein G(s) subunit alpha isoforms short (GNAS, P63092); Adenylate cyclase type 2 (ADCY2, Q08462); Prostaglandin D2 receptor (PTGDR, Q13258)

Metabolites
Adenosine triphosphate; Guanosine diphosphate; Guanosine triphosphate; Prostaglandin D2; Pyrophosphate; cAMP

Reactions
1. Adenylate cyclase type 2 (ADCY2) + Guanine nucleotide-binding protein G(s) subunit alpha isoforms short (GNAS) => Adenylate cyclase type 2 (ADCY2) + Guanine nucleotide-binding protein G(s) subunit alpha isoforms short (GNAS) (the change is not specified); in Cell Membrane
2. Guanosine triphosphate + Prostaglandin D2 receptor (PTGDR) + Guanine nucleotide-binding protein G(s) subunit alpha isoforms short (GNAS) + Guanine nucleotide-binding protein gamma-beta (GNGT1, GNB1) => Guanosine diphosphate + Prostaglandin D2 receptor (PTGDR) + Guanine nucleotide-binding protein G(s) subunit alpha isoforms short (GNAS) + Guanine nucleotide-binding protein gamma-beta (GNGT1, GNB1); in Cell Membrane
3. Transport: Prostaglandin D2 [Extracellular Space] => Prostaglandin D2 [Cytosol]; transporter: Prostaglandin D2 receptor (PTGDR)
4. Adenosine triphosphate => Pyrophosphate + cAMP; in Cytosol
5. cAMP => cAMP-dependent protein kinase catalytic subunit beta (PRKACB) + cAMP; catalyst: cAMP-dependent protein kinase catalytic subunit beta (PRKACB); EC 2.7.11.11; in Cytosol

Regulation
Activation (+): Vasodilation; cAMP [Cytosol]
Activation (+): Asthmatic Response; cAMP [Cytosol]

Linked pathways
Vasodilation; Asthmatic Response

References
PMID 7642548, PMID 12508121, PMID 15489334, PMID 14702039, PMID 15372022

Pathway: Intracellular Signalling Through PGD2 receptor and Prostaglandin D2 (SMP0000343, PW000451)